Centrosome;Cytosol
Organism: Homo sapiens
Source: HPA subcellular, main location

Members (19):
ADCK2, ALMS1, CCDC88B, CD163L1, CEP57, EPS8L2, KATNAL1, MAPRE1, MDH1, PDE4C, RABL6, RFPL4A, RFPL4AL1, S100Z, TMEM132C, TNFAIP3, TWSG1, ZFAND1, ZNF747